N-Methyl-3,4-methylenedioxyamphetamine
Macaca mulatta, Comparative Toxicogenomics Database, MeSH D018817

N-Methyl-3,4-methylenedioxyamphetamine results in increased activity of protein:
- TAAR1 (PMID 17234900)

Interactions in context:
- SLC6A3 protein promotes the reaction [N-Methyl-3,4-methylenedioxyamphetamine results in increased activity of TAAR1 protein] (PMID 15764732)
- N-Methyl-3,4-methylenedioxyamphetamine binds to and results in increased activity of TAAR1 protein (PMID 15764732)
- [N-Methyl-3,4-methylenedioxyamphetamine binds to and results in increased activity of TAAR1 protein] which results in increased abundance of Cyclic AMP (PMID 15764732)
